Pathway figure: Model of the S
Paper: Evidence from comparative genomics for a complete sexual cycle in the 'asexual' pathogenic yeast Candida glabrata. Simon Wong, et al. Genome Biol. 2003;4(2):R10-R10. PMC151300, F2
Candidate Mus musculus genes, from OCR of the figure and alias matching: Far1, Cdc42, Act1

Caption: Model of the S. cerevisiae pheromone response pathway (adapted from []). Genes whose orthologs were identified in C. glabrata are indicated in gray.
